# PLA2G16, phospholipase A2, group XVI (Homo sapiens)

Lipid-related gene in the LIPID MAPS Proteome Database (LMP006774). Gene ID 11145. UniProt P53816.

Synonyms: AdPLA; H-REV107-1; HRASLS3; HREV107; HREV107-1; HREV107-3; HRSL3
Alternate names: HRAS-like suppressor 3; adipose-specific PLA2; HRAS-like suppressor 1; H-rev 107 protein homolog; group XVI phospholipase A2; group XVI phospholipase A1/A2; Ca-independent phospholipase A1/2; adipose-specific phospholipase A2; renal carcinoma antigen NY-REN-65
Map Location: 11q12.3
EC Number: 3.1.1.32
Biophysicochemical Properties: Kinetic parameters: KM=300 uM for dipalmitoyl-PC ; Vmax=2.57 umol/min/mg enzyme with dipalmitoyl-PC as substrate ; Vmax=267 nmol/min/mg enzyme with dipalmitoyl-PE as substrate ; pH dependence: Optimum pH is 9. ;
Catalytic Activity: Phosphatidylcholine + H(2)O = 1- acylglycerophosphocholine + a carboxylate.
Catalytic Activity: Phosphatidylcholine + H(2)O = 2- acylglycerophosphocholine + a carboxylate.
Function: Exhibits PLA1/2 activity, catalyzing the calcium- independent hydrolysis of acyl groups in various phosphatidylcholines (PC) and phosphatidylethanolamine (PE). For most substrates, PLA1 activity is much higher than PLA2 activity. Specifically catalyzes the release of fatty acids from phospholipids in adipose tissue (By similarity). N- and O- acylation activity is hardly detectable. Might decrease protein phosphatase 2A (PP2A) activity. {ECO
Induction: By IFNG and IRF1.
Similarity: Belongs to the H-rev107 family.
Subcellular Location: Cytoplasm. Cytoplasm, perinuclear region . Membrane; Single-pass membrane protein.
Subunit: Interacts with PPP2R1A; this interaction might decrease PP2A activity.
Tissue Specificity: Widely expressed. low expression, if any, in hematopoietic cells and thymus. In testis, confined to round spermatids. Expressed in normal ovarian epithelial cells. Down- regulated in some ovarian carcinomas and testicular germ cell tumors. {ECO
KEGG pathways: Ras signaling pathway
Reactome pathways: Acyl chain remodelling of PC; Acyl chain remodelling of PI; Acyl chain remodelling of PS
GO function: 1-acyl-2-lysophosphatidylserine acylhydrolase activity (IEA); phosphatidylcholine 1-acylhydrolase activity (IEA); phosphatidylserine 1-acylhydrolase activity (IEA); phospholipase A2 activity (IDA)
GO process: glycerophospholipid biosynthetic process (TAS); lipid catabolic process (IEA); negative regulation of cell cycle (IEA); phosphatidylcholine acyl-chain remodeling (TAS); phosphatidylethanolamine acyl-chain remodeling (TAS); phosphatidylinositol acyl-chain remodeling (TAS); phosphatidylserine acyl-chain remodeling (TAS); phospholipid metabolic process (IDA); small molecule metabolic process (TAS)
GO component: cytosol (TAS); endoplasmic reticulum (IEA); integral component of membrane (IEA); perinuclear region of cytoplasm (IEA)
Domains: LRAT-like domain